One lipid class (a kind of Ceramide phosphoethanolamine), from SwissLipids.
SMILES: CCCCCCCCC\C=C\[C@@H](O)[C@H](COP([O-])(=O)OCC[NH3+])NC([*])=O

The entry described above is Ceramide phosphoethanolamine (d14:1(4E)).